Isopentenyl diphosphate biosynthesis via DXP pathway in Thioalkalivibrio sulfidiphilus (strain HL-EbGR7)

Class: Isoprenoid biosynthesis

Sub-pathway: isopentenyl diphosphate from 1-deoxy-D-xylulose 5-phosphate
Step 4 of 6: 2-C-methyl-D-erythritol 2,4-cyclodiphosphate synthase, gene ispF (Tgr7_1187), UniProt B8GQ78, EC 4.6.1.12
  4-CDP-2-C-methyl-D-erythritol 2-phosphate = 2-C-methyl-D-erythritol 2,4-cyclic diphosphate + CMP [RHEA:23864]
  Cofactors: a divalent metal cation
  Function: Involved in the biosynthesis of isopentenyl diphosphate (IPP) and dimethylallyl diphosphate (DMAPP), two major building blocks of isoprenoid compounds. Catalyzes the conversion of 4-diphosphocytidyl-2-C-methyl-D-erythritol 2-phosphate (CDP-ME2P) to 2-C-methyl-D-erythritol 2,4-cyclodiphosphate (ME-CPP) with a corresponding release of cytidine 5-monophosphate (CMP).
  Evidence for the pathway: by sequence model
Step 6 of 6: 4-hydroxy-3-methylbut-2-enyl diphosphate reductase, gene ispH (Tgr7_3219), UniProt B8GQR4, EC 1.17.7.4
  isopentenyl diphosphate + 2 oxidized [2Fe-2S]-[ferredoxin] + H2O = (2E)-4-hydroxy-3-methylbut-2-enyl diphosphate + 2 reduced [2Fe-2S]-[ferredoxin] + 2 H(+) [RHEA:24488]
  dimethylallyl diphosphate + 2 oxidized [2Fe-2S]-[ferredoxin] + H2O = (2E)-4-hydroxy-3-methylbut-2-enyl diphosphate + 2 reduced [2Fe-2S]-[ferredoxin] + 2 H(+) [RHEA:24825]
  Cofactors: [4Fe-4S] cluster
  Function: Catalyzes the conversion of 1-hydroxy-2-methyl-2-(E)-butenyl 4-diphosphate (HMBPP) into a mixture of isopentenyl diphosphate (IPP) and dimethylallyl diphosphate (DMAPP). Acts in the terminal step of the DOXP/MEP pathway for isoprenoid precursor biosynthesis.
  Evidence for the pathway: by sequence model
